Type: protein
Organism: Homo sapiens

Targets:
- [this protein] is a component of SAGA complex (complex). PMID 34811519
- [this protein] stabilizes SIRT1 by deubiquitination. PMID 26049753

Regulator: USP22
Identifier: Q9UPT9
Protein name: Ubiquitin carboxyl-terminal hydrolase 22